# CEP83
Organism: Homo sapiens
Identifier: Q9Y592
Protein name: Centrosomal protein of 83 kDa

Regulation collected from pathway and interaction resources:
1. TTBK2 (Tau-tubulin kinase 2) acts on CEP83 [PhosphoSite; PMID 31455668]
2. AR (Androgen receptor) regulates transcription of CEP83 [HTRIdb; PMID 20610535]
3. FOXP3 (Forkhead box protein P3) regulates transcription of CEP83 [HTRIdb; PMID 20554955]
4. Phosphorylation at Ser698 by TTBK2 [PhosphoSite]

Intercellular roles and location: intracellular